Ca/CaM (Calcium-Calmodulin complex)
Signalling relations curated in SPIKE. Organism: Homo sapiens.

- Complex with members: Ca_2+, CaM
- Downstream: Ca/CaM activates (+) CAMKK2 by physical interaction [Hsu 2001, PMID 11395482]
- Downstream: Ca/CaM activates (+) DAPK1 by physical interaction [Cohen 1997, PMID 9118961]
- Downstream: Ca/CaM activates (+) DAPK2 by physical interaction [Inbal 2000, PMID 10629061]
- Downstream: Ca/CaM activates (+) NFATs by physical interaction [Guo 2011, PMID 21443864]
- Downstream: Ca/CaM activates (+) PPP3 (Calcineurin) by physical interaction, acting on PPP3CA [Guo 2011, PMID 21443864]
- Downstream: Ca/CaM activates (+) CAMKK1 [Han 2008, PMID 18695047]
- Downstream: Ca/CaM activates (+) CAMK2 by physical interaction, acting on CAMK2B [Anderson 2009, PMID 19422097]